# RNA chaperone ProQ (proQ, b1831, UniProt P45577)

Organism: Escherichia coli K-12 MG1655
General function: posttranscriptional regulation of gene expression
Specific function: RNA chaperone with significant RNA binding, RNA strand exchange and RNA duplexing activities. May regulate ProP activity through an RNA-based, post-transcriptional mechanism.

## Gene Ontology
Function: cellular response to DNA damage stimulus; cytoplasm; posttranscriptional regulation of gene expression; RNA strand annealing activity; RNA strand-exchange activity